Octacosanol (cpd05299) in ModelSEED biochemistry

formula C28H58O, charge 0, mass 410.0; SMILES CCCCCCCCCCCCCCCCCCCCCCCCCCCCO; InChIKey CNNRPFQICPFDPO-UHFFFAOYSA-N

Synonyms: 1-Octacosanol; 1-octacosanol; Octacosan-1-ol; montanyl alcohol; n-octacosanol; octacosan-1-ol; octacosyl; octacosyl alcohol

KEGG C08387; MetaCyc CPD-7872

Consumed in:
- NADP + Octacosanol <=> NADPH + H+ + octacosanal (rxn36125, EC 1.1.1.71)
- NAD + Octacosanol <=> NADH + H+ + octacosanal (rxn36126, EC 1.1.1.71)
- NADP + Octacosanol <=> NADPH + 3 H+ + 5-octacosenal (rxn36127, EC 1.1.1.71)
- NAD + Octacosanol <=> NADH + 3 H+ + 5-octacosenal (rxn36128, EC 1.1.1.71)
- NADP + Octacosanol <=> NADPH + 3 H+ + 19-octacosenal (rxn36129, EC 1.1.1.71)
- NAD + Octacosanol <=> NADH + 3 H+ + 19-octacosenal (rxn36130, EC 1.1.1.71)
- NADP + Octacosanol <=> NADPH + 5 H+ + 19,22-octacosadienal (rxn36131, EC 1.1.1.71)
- NAD + Octacosanol <=> NADH + 5 H+ + 19,22-octacosadienal (rxn36132, EC 1.1.1.71)
- NADP + Octacosanol <=> NADPH + 5 H+ + 16,19-octacosadienal (rxn36133, EC 1.1.1.71)
- NAD + Octacosanol <=> NADH + 5 H+ + 16,19-octacosadienal (rxn36134, EC 1.1.1.71)
- O2 + Octacosanol => H2O2 + octacosanal (rxn37772)